# Versicolorin B
KEGG compound C20575

[Properties]
Formula: C18H12O7
Exact mass: 340.0583
Mol weight: 340.28

[Reactions]
Versiconal <=> Versicolorin B + H2O (R10402, EC 4.2.1.143)
Versicolorin B + Oxygen + NADPH + H+ <=> Versicolorin A + NADP+ + 2 H2O (R10479)
Versicolorin B <=> Dihydrodemethylsterigmatocystin (R10480)

[Pathways]
Aflatoxin biosynthesis (map00254)
Metabolic pathways (map01100)
Biosynthesis of secondary metabolites (map01110)

[Modules]
Aflatoxin biosynthesis, malonyl-CoA => aflatoxin B1 (M00937)

[Cross-references]
CAS: 4331-22-0
PubChem: 172232312
